MNXR203191: reaction in the MetaNetX namespace

Reaction: 3,4-dimethylbenzaldehyde + H2O2 = 3,4-dimethylbenzyl alcohol + O2
Mass and charge balanced.

The same reaction in each source database:
- Rhea 80459: 3,4-dimethylbenzyl alcohol + O2 = 3,4-dimethylbenzaldehyde + H2O2
